FGF6 (Homo sapiens): relations recorded in Comparative Toxicogenomics Database
Pathway Commons computed the links between genes from records about chemicals. Many just mean that two genes share a chemical or a treatment in the cited papers.

FGF6 is affected by 17beta-estradiol [PMID 21098263]; Arsenic [PMID 24675094]; CGP 52608 [PMID 28238834]; N-acetyl-L-cysteine [PMID 26138014]; Nor-9-carboxy-delta9-THC [PMID 30521419]; Resveratrol [PMID 23557933]; adenosine [PMID 34070360]; aflatoxin B1 [PMID 27153756]; atrazine [PMID 22378314]; benzo[a]pyrene [PMID 27901495]; cadmium atom [PMID 21694771]; cadmium dichloride [PMID 26138014]; cordycepin [PMID 34070360]; cyclosporin A [PMID 27989131]; gefitinib [PMID 16685379]; malathion [PMID 32069766]; polycyclic arene [PMID 16002475].
FGF6 is in a complex with RORA.